Detailed mechanisms of osteoblast differentiation and proliferation, including the Wnt/Beta-catenin signaling pathway, BMP–Smad signaling pathway, hedgehog signaling pathway, and pathways affected by other related factors and regulators
Osteoporosis in Patients with Pre-Existing Diabetes Mellitus and in Women with Estrogen Deficiency: A Molecular and Cellular Perspective. Chin-Yen Pang, et al. Int J Mol Sci. 2026 Feb;27(3). PMC12898183, F2

The detailed mechanisms of osteoblast differentiation and proliferation, including the Wnt/β-catenin signaling pathway, BMP–Smad signaling pathway, hedgehog signaling pathway, and pathways affected by other related factors and regulators. BM-MSCs: bone marrow mesenchymal stem cells; PPARγ: peroxisome proliferator-activated receptor γ; LRP: low-density lipoprotein receptor-related protein; Fz: Frizzled; BMPs: bone morphogenetic proteins; Runx2: Runt-related transcription factor 2; OBs: osteoblasts

Automatic matches of the figure's words to Homo sapiens gene names (unchecked): SMO, LRP6, LRP5, CTNNB1, RUNX2
